glyoxylate and dicarboxylate metabolism in Clostridium acetobutylicum ATCC 824
Subsystem of OptFlux repository model iCAC490, a genome-scale metabolic model of Clostridium acetobutylicum ATCC 824. It holds 2 reactions and 2 genes.

1. 4-hydroxy-2-oxoglutarate glyoxylate-lyase (pyruvate-forming) (R00470), EC 4.1.3.16
   4-Hydroxy-2-oxoglutarate <=> Pyruvate + Glyoxylate  (cytoplasm)
   Genes: Unassigned

2. 2-Phosphoglycolate phosphohydrolase (R01334), EC 3.1.3.18
   H2O + 0.28 H+ + 2-Phosphoglycolate <=> Orthophosphate + Glycolate  (cytoplasm)
   Genes: CAC0418